# guanine nucleotide-binding protein G(s) subunit alpha
KEGG ortholog K04632
Symbol: GNAS

Pathways
Endocrine resistance (map01522)
Rap1 signaling pathway (map04015)
Calcium signaling pathway (map04020)
cAMP signaling pathway (map04024)
Phospholipase D signaling pathway (map04072)
Hormone signaling (map04081)
Neuroactive ligand signaling (map04082)
Adrenergic signaling in cardiomyocytes (map04261)
Vascular smooth muscle contraction (map04270)
Axon regeneration (map04361)
Gap junction (map04540)
Platelet activation (map04611)
Circadian entrainment (map04713)
Thermogenesis (map04714)
Glutamatergic synapse (map04724)
Serotonergic synapse (map04726)
Dopaminergic synapse (map04728)
Long-term depression (map04730)
Inflammatory mediator regulation of TRP channels (map04750)
map04900 (map04900)
Insulin secretion (map04911)
GnRH signaling pathway (map04912)
Ovarian steroidogenesis (map04913)
Estrogen signaling pathway (map04915)
Melanogenesis (map04916)
Thyroid hormone synthesis (map04918)
Oxytocin signaling pathway (map04921)
Glucagon signaling pathway (map04922)
Regulation of lipolysis in adipocytes (map04923)
Renin secretion (map04924)
Aldosterone synthesis and secretion (map04925)
Relaxin signaling pathway (map04926)
Cortisol synthesis and secretion (map04927)
Parathyroid hormone synthesis, secretion and action (map04928)
Cushing syndrome (map04934)
Growth hormone synthesis, secretion and action (map04935)
Endocrine and other factor-regulated calcium reabsorption (map04961)
Vasopressin-regulated water reabsorption (map04962)
Salivary secretion (map04970)
Gastric acid secretion (map04971)
Pancreatic secretion (map04972)
Bile secretion (map04976)
Parkinson disease (map05012)
Cocaine addiction (map05030)
Amphetamine addiction (map05031)
Morphine addiction (map05032)
Alcoholism (map05034)
Vibrio cholerae infection (map05110)
Chagas disease (map05142)
Amoebiasis (map05146)
Human cytomegalovirus infection (map05163)
Human papillomavirus infection (map05165)
Pathways in cancer (map05200)
Chemical carcinogenesis - receptor activation (map05207)
Dilated cardiomyopathy (map05414)

Diseases
Pseudohypoparathyroidism (H00244)
Progressive osseous heteroplasia (H00441)
Fibrous dysplasia, polyostotic (H00501)
Pituitary adenomas (H01102)
Cushing syndrome (H01431)
Acromegaly (H01483)
Bilateral macronodular adrenal hyperplasia (H02049)

Functional classification
KEGG Orthology (KO) > Brite Hierarchies > Protein families: signaling and cellular processes > Exosome
KEGG Orthology (KO) > Brite Hierarchies > Protein families: signaling and cellular processes > GTP-binding proteins
Exosome > Exosomal proteins > Exosomal proteins of haemopoietic cells  (B-cell, T-cell, DC-cell, reticulocyte, and mast cell)
Exosome > Exosomal proteins > Exosomal proteins of other body fluids (saliva and urine)
Exosome > Exosomal proteins > Exosomal proteins of colorectal cancer cells
Exosome > Exosomal proteins > Exosomal proteins of bladder cancer cells
GTP-binding proteins > Heterotrimeric G-proteins > Alpha Subunits > Alpha type 2 (Gs)

Genes in model organisms
Homo sapiens (human): GNAS
Mus musculus (house mouse): Gnas
Drosophila melanogaster (fruit fly): Galphas
Caenorhabditis elegans (nematode): gsa-1
Rattus norvegicus (rat): Gnas
Danio rerio (zebrafish): gnas

References
Mattera R et al. Identification by molecular cloning of two forms of the alpha-subunit of the human liver stimulatory (GS) regulatory component of adenylyl cyclase. FEBS Lett 206:36-42 (1986) PMID:3093273
Wettschureck N and Offermanns S. Mammalian G proteins and their cell type specific functions. Physiol Rev 85:1159-204 (2005) doi:10.1152/physrev.00003.2005
